Histidine metabolism in Acinetobacter baumannii AYE
Subsystem of Curated model of A. baumannii AYE (BioModels MODEL2406250007), a genome-scale metabolic model of Acinetobacter baumannii AYE. It holds 18 reactions and 28 genes.

1. FBFMO
   2 Hydantoin-propionate ⇌ 2 Imidazole-4-acetate + O2  (cytosol)
   Genes: ABAYE_RS01180 or ABAYE_RS02690 or ABAYE_RS13050 or ABAYE_RS13085

2. ATP phosphoribosyltransferase (ATPPRT), EC 2.4.2.17
   ATP + 5-Phospho-alpha-D-ribose 1-diphosphate → Diphosphate + 1-(5-Phosphoribosyl)-ATP  (cytosol)
   Genes: ABAYE_RS12995 or ABAYE_RS15600
   Rhea 18476, 18475; KEGG R01071; MetaNetX MNXR96132

3. Phosphoribosyl-ATP pyrophosphatase (PRATPP), EC 3.6.1.31
   H2O + 1-(5-Phosphoribosyl)-ATP → H+ + Diphosphate + 1-(5-Phosphoribosyl)-AMP  (cytosol)
   Genes: ABAYE_RS17040
   Rhea 22829, 22828; KEGG R04035; MetaNetX MNXR103155

4. Phosphoribosyl-AMP cyclohydrolase (PRAMPC), EC 3.5.4.19
   H2O + 1-(5-Phosphoribosyl)-AMP → 1-(5-Phosphoribosyl)-5-[(5-phosphoribosylamino)methylideneamino]imidazole-4-carboxamide  (cytosol)
   Genes: ABAYE_RS17040
   Rhea 20049, 20050; KEGG R04037; MetaNetX MNXR103154

5. 1-(5-phosphoribosyl)-5-[(5-phosphoribosylamino)methylideneamino)imidazole-4-carboxamide isomerase (PRMICI), EC 5.3.1.16
   1-(5-Phosphoribosyl)-5-[(5-phosphoribosylamino)methylideneamino]imidazole-4-carboxamide → 5-[(5-phospho-1-deoxyribulos-1-ylamino)methylideneamino]-1-(5-phosphoribosyl)imidazole-4-carboxamide  (cytosol)
   Genes: ABAYE_RS01765
   Rhea 15471, 15472; KEGG R04640; MetaNetX MNXR103169

6. Imidazole-glycerol-3-phosphate synthase (IG3PS), EC 4.1.3.-, 2.4.2.-
   L-Glutamine + 5-[(5-phospho-1-deoxyribulos-1-ylamino)methylideneamino]-1-(5-phosphoribosyl)imidazole-4-carboxamide → 5-Amino-1-(5-Phospho-D-ribosyl)imidazole-4-carboxamide + D-erythro-1-(Imidazol-4-yl)glycerol 3-phosphate + L-Glutamate + H+  (cytosol)
   Genes: ABAYE_RS01735 or ABAYE_RS01780
   Rhea 24796, 24794; KEGG R04558; MetaNetX MNXR100811

7. Imidazoleglycerol-phosphate dehydratase (IGPDH), EC 4.2.1.19
   D-erythro-1-(Imidazol-4-yl)glycerol 3-phosphate → H2O + 3-(Imidazol-4-yl)-2-oxopropyl phosphate  (cytosol)
   Genes: ABAYE_RS01785
   Rhea 11041, 11043; KEGG R03457; MetaNetX MNXR100813

8. Histidinol-phosphate transaminase (HSTPT), EC 2.6.1.9
   L-Glutamate + 3-(Imidazol-4-yl)-2-oxopropyl phosphate → 2-Oxoglutarate + L-Histidinol phosphate  (cytosol)
   Genes: ABAYE_RS15590
   Rhea 23747, 23745; KEGG R03243; MetaNetX MNXR95852

9. Histidinol-phosphatase (HISTP), EC 3.1.3.15
   H2O + L-Histidinol phosphate → L-Histidinol + Phosphate  (cytosol)
   Rhea 14466, 14467; KEGG R03013; MetaNetX MNXR100642

10. Histidinol dehydrogenase (HISTD), EC 1.1.1.23
   H2O + L-Histidinol + 2 NAD+ → 3 H+ + L-Histidine + 2 NADH  (cytosol)
   Genes: ABAYE_RS15595
   Rhea 20641, 20642; KEGG R01158; MetaNetX MNXR100587

11. Histidine decarboxylase (HDC), EC 4.1.1.22, 4.1.1.28
   2 H+ + L-Histidine ⇌ CO2 + Histamine extracellular  (cytosol)
   Genes: ABAYE_RS05930
   Rhea 20843, 20841; KEGG R01167; MetaNetX MNXR100581

12. HnRNP arginine N methyltransferase (ARMT), EC 2.1.1.-
   S-Adenosyl-L-methionine + L-Histidine → N pai Methyl L histidine + S-Adenosyl-L-homocysteine + H+  (cytosol)
   Genes: ABAYE_RS03665 or ABAYE_RS12465 or ABAYE_RS12870 or ABAYE_RS13845 or ABAYE_RS14315
   KEGG R01159; MetaNetX MNXR141861

13. Histidyl-tRNA synthetase (HISTRS), EC 6.1.1.21
   ATP + L-Histidine + TRNA(His) → AMP + L-Histidyl-tRNA(His) + Diphosphate  (cytosol)
   Genes: ABAYE_RS16235
   KEGG R03655; MetaNetX MNXR100643

14. Histidase r (HISDr), EC 4.3.1.3
   L-Histidine → Ammonium + Urocanate  (cytosol)
   Genes: ABAYE_RS00935
   Rhea 21234, 21235; KEGG R01168; MetaNetX MNXR100639

15. Urocanase (URCN), EC 4.2.1.49
   H2O + Urocanate → 4-Imidazolone-5-propanoate  (cytosol)
   Genes: ABAYE_RS00930
   Rhea 13103, 13101; KEGG R02914; MetaNetX MNXR105150

16. Imidazolonepropionase (IZPN), EC 3.5.2.7, 3.5.2.-
   4-Imidazolone-5-propanoate + H2O → N-Formimidoyl-L-glutamate + H+  (cytosol)
   Genes: ABAYE_RS00945
   Rhea 23661, 23663; KEGG R02288; MetaNetX MNXR100896

17. Formimidoylglutamase (FGLU), EC 3.5.3.8
   N-Formimidoyl-L-glutamate + H2O + H+ → Formamide + L-Glutamate  (cytosol)
   Genes: ABAYE_RS00950
   Rhea 22492, 22495; KEGG R02285; MetaNetX MNXR99593

18. Imidazole acetaldeyde dehydrogenase (IMACTD), EC 1.2.1.3
   H2O + Imidazole-4-acetaldehyde + NAD+ → 2 H+ + Imidazole-4-acetate + NADH  (cytosol)
   Genes: ABAYE_RS05595 or ABAYE_RS07685 or ABAYE_RS11785 or ABAYE_RS14150
   Rhea 31059, 31060; KEGG R04065; MetaNetX MNXR95745

Genes: ABAYE_RS00930, ABAYE_RS00945, ABAYE_RS00950, ABAYE_RS05930, ABAYE_RS01180, ABAYE_RS02690, ABAYE_RS13050, ABAYE_RS13085, ABAYE_RS17040, ABAYE_RS12995, ABAYE_RS15600, ABAYE_RS01765, ABAYE_RS01785, ABAYE_RS01735, ABAYE_RS01780, ABAYE_RS15590, ABAYE_RS15595, ABAYE_RS03665, ABAYE_RS12465, ABAYE_RS12870, ABAYE_RS13845, ABAYE_RS14315, ABAYE_RS16235, ABAYE_RS00935, ABAYE_RS05595, ABAYE_RS07685, ABAYE_RS11785, ABAYE_RS14150